A compound

Properties
- Formula: C14H25NO14PR

Reactions
- UDP-N-acetyl-alpha-D-glucosamine + Lysosomal-enzyme D-mannose <=> UMP + this compound (R04291, EC 2.7.8.17)

The compound described above: Lysosomal-enzyme N-acetyl-D-glucosaminyl-phospho-D-mannose
KEGG compound C04789

Comment
- Generic compound in reaction hierarchy

Cross-references
- PubChem: 7352
